EC 3.1.1.4: phospholipase A2 (BRENDA) (part 22 of 22)
Reaction: phosphatidylcholine + H2O = 1-acylglycerophosphocholine + a carboxylate

Protein in Vibrio vulnificus: studied in [Jang 2017]
Substrates and products in Vibrio vulnificus: 1,2-dioleoyl-sn-glycero-3-phosphocholine + H2O -> 1-oleoyl-sn-glycero-3-phosphocholine + oleic acid [Jang 2017]
Function in Vibrio vulnificus: malfunction (compared with the wild type, the plpA mutant exhibis reduced mortality, systemic infection, and inflammation in mice as well as low cytotoxicity toward the human epithelial INT-407 cells) [Jang 2017]; physiological function (the enzyme is essential for pathogenesis) [Jang 2017]
Variants in Vibrio vulnificus: up (plpA transcription is growth phase-dependent, reaching maximum levels during the early stationary phase. Transcription factor HlyU and cAMP receptor protein mediate additive activation and host-dependent induction of plpA) [Jang 2017]
Names used in Vibrio vulnificus: plpA (gtene name) [Jang 2017]

Protein in Micrurus spixii: studied in [Terra 2015]
Source tissue in Micrurus spixii: venom [Terra 2015]
Molecular weight in Micrurus spixii: 12809 Da (mass spectrometry) [Terra 2015]
pH stability in Micrurus spixii: 6-8 (most stable between pH 6 and 8) [Terra 2015]
Thermal stability in Micrurus spixii: 37-70 °C (most stable between 37°C and 70°C) [Terra 2015]
Names used in Micrurus spixii: MsPLA2-I [Terra 2015]

Protein in Pandinus imperator: scorpion [Valentin 2000]
Metals and ions in Pandinus imperator: Ca2+ (dependent) [Valentin 2000]
Source tissue in Pandinus imperator: venom [Valentin 2000]
Names used in Pandinus imperator: imperatoxin [Valentin 2000]; phospholipin [Valentin 2000]

Protein in Pseudonaja textilis: studied in [Valentin 2000]
Metals and ions in Pseudonaja textilis: Ca2+ (dependent) [Valentin 2000]
Source tissue in Pseudonaja textilis: venom [Valentin 2000]
Post-translational modification in Pseudonaja textilis: proteolytic modification (enzyme has an uncleaved propeptide sequence with is catalytically inactive) [Valentin 2000]
Names used in Pseudonaja textilis: textilotoxin [Valentin 2000]

Protein in Campylobacter concisus: clinical strains isolated from children with gastroenteritis [Istivan 2004]
Natural substrates and products in Campylobacter concisus: enzyme extracts cause vacuolating and cytolytic effects on Chinese hamster ovary cells in tissue culture [Istivan 2004]
Subunits in Campylobacter concisus: x * 34000, SDS-PAGE [Istivan 2004]
Molecular weight in Campylobacter concisus: 34000 Da (x * 34000, SDS-PAGE) [Istivan 2004]
Application in Campylobacter concisus: medicine (enzyme extracts from clinical strains isolated from children with gastroenteritis cause vacuolating and cytolytic effects on Chinese hamster ovary cells in tissue culture) [Istivan 2004]

Protein in Naja sagittifera: Q6T179 [Jabeen 2005]
Metals and ions in Naja sagittifera: Ca2+ [Jabeen 2005]; Zn2+ (one mole per mole of subunit, one Zn2+ is situated at the interface of the heterodimer, the second is on the surface of subunit Cys-PLA2) [Jabeen 2005]
Post-translational modification in Naja sagittifera: side-chain modification (protein contains 8 disulfide bridges) [Jabeen 2005]
Subunits in Naja sagittifera: dimer (heterodimer, crystallization data, 1 * 13282.8 + 1 * 12706.4, MALDI-TOF) [Jabeen 2005]

Protein in Adeno-associated virus: VP1 (P03135) [Stahnke 2011]
Function in Adeno-associated virus: physiological function (intrinsic phospholipase A2 activity of adeno-associated virus is involved in endosomal escape of incoming particles) [Stahnke 2011]
Variants in Adeno-associated virus: H75A/D76N (the secretory phospholipase A2 defect in H75A/D76N severely impairs adeno-associated virus' infectivity) [Stahnke 2011]
Names used in Adeno-associated virus: secreted phospholipase A2 [Stahnke 2011]; sPLA2 [Stahnke 2011]

Protein in Eristicophis macmahoni: leaf-nosed viper [Siddiqi 1991]
Source tissue in Eristicophis macmahoni: venom [Siddiqi 1991]
Molecular weight in Eristicophis macmahoni: 14000 Da (SDS-PAGE) [Siddiqi 1991]
Purification in Eristicophis macmahoni: gel permeation chromatography, reverse-phase HPLC, cation-exchange FPLC [Siddiqi 1991]

Protein in Pseudomonas aeruginosa PA103: PA103 [Phillips 2003]; studied in [Saliba 2005]
Natural substrates and products in Pseudomonas aeruginosa PA103: infection by ExoU-producing Pseudomonas aeruginosa induces a rapid release of arachidonic acid as well as a significant release of prostaglandins PGE2 and PGI2 from human endothelial cells of the HMEC-1 line, overview, ExoU may contribute to Pseudomonas aeruginosa pathogenesis by inducing an eicosanoid-mediated inflammatory response of host organisms, overview [Saliba 2005]

Protein in Bothrops moojeni: isoenzyme MjTX-II [Cecchini 2004]
Inhibitors (-) in Bothrops moojeni: crotapotin (PLA2-like protein from Crotalus durissus terrificus snake venom, 10% inhibition of the edema induced by enzyme on the mouse paw. Reduction of their membrane damaging activity, very little inhibition of catalytic enzyme activity) [Cecchini 2004]
Names used in Bothrops moojeni: MjTX-II [Cecchini 2004]

Protein in Trichomonas vaginalis: studied in [Vargas-Villarreal 2005]
Localisation in Trichomonas vaginalis: particulate subcellular fraction P30, hemolytic activity correlates with phospholipase activity [Vargas-Villarreal 2005]
pH Optimum in Trichomonas vaginalis: 6 [Vargas-Villarreal 2005]

Protein in Pseudomonas aeruginosa PAK-VL1: studied in [Lee 2007]
Natural substrates and products in Pseudomonas aeruginosa PAK-VL1: exoenzyme U, i.e. ExoU, a potent cytotoxin, is delivered via the type III secretion pathway directly into contacting host cells, once inside the mammalian cell, ExoU rapidly lyses the intoxicated cells via its phospholipase A2 activity, overview [Lee 2007]

Protein in Streptomyces coelicolor A3(2): studied in [Jovel 2006]
Substrates and products in Streptomyces coelicolor A3(2): L-alpha-phosphatidylcholine + H2O -> 1-acylglycerophosphocholine + a carboxylate [Jovel 2006]

Protein in Priestia megaterium 216: A7LGL2 (gene meg A) [Kiss 2008]
Natural substrates and products in Priestia megaterium 216: product: Bacillus megaterium 216 produces the bacteriocin megacin A-216, which leads to lysis of the producer cell and kills Bacillus megaterium and a few other bacterial species. [Kiss 2008]

Protein in Vibrio vulnificus MO6-24/O: studied in [Jang 2017]
Substrates and products in Vibrio vulnificus MO6-24/O: 1,2-dioleoyl-sn-glycero-3-phosphocholine + H2O -> 1-oleoyl-sn-glycero-3-phosphocholine + oleic acid [Jang 2017]

Protein in Streptomyces violaceoruber A-2688: Q6UV28 [Jovel 2006]

References:
[Siddiqi 1991] Siddiqi, A.R.; Zaidi, Z.H.; Jörnvall, H. Purification and characterization of two highly different group II phospholipase A2 isoenzymes from a single viperid (Eristocophis macmahoni) venom (1991), Eur. J. Biochem., 201, 675-679.
[Valentin 2000] Valentin, E.; Lambeau, G. What can venom phospholipases A2 tell us about the functional diversity of mammalian secreted phospholipases A2? (2000), Biochimie, 82, 815-831.
[Phillips 2003] Phillips, R.M.; Six, D.A.; Dennis, E.A.; Ghosh, P. In vivo phospholipase activity of the Pseudomonas aeruginosa cytotoxin ExoU and protection of mammalian cells with phospholipase A2 inhibitors (2003), J. Biol. Chem., 278, 41326-41332.
[Cecchini 2004] Cecchini, A.L.; Soares, A.M.; Cecchini, R.; de Oliveira, A.H.C.; Ward, R.J.; Giglio, J.R.; Arantes, E.C. Effect of crotapotin on the biological activity of Asp49 and Lys49 phospholipases A2 from Bothrops snake venoms (2004), Comp. Biochem. Physiol. C, 138C, 429-436.
[Istivan 2004] Istivan, T.S.; Coloe, P.J.; Fry, B.N.; Ward, P.; Smith, S.C. Characterization of a haemolytic phospholipase A(2) activity in clinical isolates of Campylobacter concisus (2004), J. Med. Microbiol., 53, 483-493.
[Vargas-Villarreal 2005] Vargas-Villarreal, J.; Mata-Cardenas, B.D.; Palacios-Corona, R.; Gonzalez-Salazar, F.; Cortes-Gutierrez, E.I.; Martinez-Rodriguez, H.G.; Said-Fernandez, S. Trichomonas vaginalis: identification of soluble and membrane-associated phospholipase A1 and A2 activities with direct and indirect hemolytic effects (2005), J. Parasitol., 91, 5-11.
[Jabeen 2005] Jabeen, T.; Singh, N.; Singh, R.K.; Ethayathulla, A.S.; Sharma, S.; Srinivasan, A.; Singh, T.P. Crystal structure of a novel phospholipase A2 from Naja naja sagittifera with a strong anticoagulant activity (2005), Toxicon, 46, 865-875.
[Saliba 2005] Saliba, A.M.; Nascimento, D.O.; Silva, M.C.A.; Assis, M.C.; Gayer, C.R.M.; Raymond, B.; Coelho, M.G.P.; Marques, E.A.; Touqui, L.; Albano, R.M.; Lopes, U.G.; Paiva, D.D.; Bozza, P.T.; Plotkowski, M.C. Eicosanoid-mediated proinflammatory activity of Pseudomonas aeruginosa ExoU (2005), Cell. Microbiol., 7, 1811-1822.
[Lee 2007] Lee, V.T.; Pukatzki, S.; Sato, H.; Kikawada, E.; Kazimirova, A.A.; Huang, J.; Li, X.; Arm, J.P.; Frank, D.W.; Lory, S. Pseudolipasin A is a specific inhibitor for phospholipase A2 activity of Pseudomonas aeruginosa cytotoxin ExoU (2007), Infect. Immun., 75, 1089-1098.
[Jovel 2006] Jovel, S.R.; Kumagai, T.; Danshiitsoodol, N.; Matoba, Y.; Nishimura, M.; Sugiyama, M. Purification and characterization of the second Streptomyces phospholipase A2 refolded from an inclusion body (2006), Protein Expr. Purif., 50, 82-88.
[Kiss 2008] Kiss, A.; Baliko, G.; Csorba, A.; Chuluunbaatar, T.; Medzihradszky, K.F.; Alfoeldi, L. Cloning and characterization of the DNA region responsible for Megacin A-216 production in Bacillus megaterium 216 (2008), J. Bacteriol., 190, 6448-6457.
[Stahnke 2011] Stahnke, S.; Lux, K.; Uhrig, S.; Kreppel, F.; Hoesel, M.; Coutelle, O.; Ogris, M.; Hallek, M.; Buening, H. Intrinsic phospholipase A2 activity of adeno-associated virus is involved in endosomal escape of incoming particles (2011), Virology, 409, 77-83.
[Jang 2017] Jang, K.K.; Lee, Z.W.; Kim, B.; Jung, Y.H.; Han, H.J.; Kim, M.H.; Kim, B.S.; Choi, S.H. Identification and characterization of Vibrio vulnificus plpA encoding a phospholipase A2 essential for pathogenesis (2017), J. Biol. Chem., 292, 17129-17143 .
[Terra 2015] Terra, A.L.; Moreira-Dill, L.S.; Simoes-Silva, R.; Monteiro, J.R.; Cavalcante, W.L.; Gallacci, M.; Barros, N.B.; Nicolete, R.; Teles, C.B.; Medeiros, P.S.; Zanchi, F.B.; Zuliani, J.P.; Calderon, L.A.; Stabeli, R.G.; Soares, A.M. Biological characterization of the Amazon coral Micrurus spixii snake venom Isolation of a new neurotoxic phospholipase A2 (2015), Toxicon, 103, 1-11 .